adenosylcobalamin biosynthesis from adenosylcobinamide-GDP II

Organisms with evidence: Listeria innocua, Methanothermobacter thermautotrophicus str. Delta H, Pseudomonas denitrificans (nom. rej.), Escherichia coli str. K-12 substr. MG1655, Salmonella enterica subsp. enterica serovar Typhimurium, Methanosarcina mazei Go1, Methanopyrus kandleri AV19
Source: MetaCyc
The source copy stores no step order; order and directions below are inferred from shared metabolites.

Reactions in order:
1. α-ribazole [out] + ATP + H2O => α-ribazole + ADP + phosphate + H+ (TRANS-RXN-343)
   enzyme: transport of alpha-ribazole, gene not recorded
2. ATP + α-ribazole => α-ribazole 5'-phosphate + ADP + H+ (EC 2.7.1.-; RXN-19372)
   enzyme: α-ribazole kinase [Listeria innocua], encoded by cblS (Q92CR1); cofactors: Mg2+
3. adenosylcobinamide-GDP + α-ribazole 5'-phosphate => adenosylcobalamin 5'-phosphate + GMP + H+ (EC 2.7.8.26; COBALAMIN5PSYN-RXN)
   enzyme: adenosylcobalamin synthase [Methanothermobacter thermautotrophicus], encoded by cobS (MTH_1112); located in plasma membrane
   enzyme: adenosyl-cobalamin-5'-phosphate synthase [Pseudomonas denitrificans], encoded by cobV (P29936); cofactors: Mg2+
   enzyme: cobalamin 5'-phosphate synthase [Escherichia coli], encoded by cobS (b1992); located in inner membrane (sensu Gram-negative Bacteria)
   enzyme: adenosylcobinamide-GDP:α-ribazole-5-phosphate ribazoletransferase [Salmonella enterica], encoded by cobS (STM2017); located in inner membrane (sensu Gram-negative Bacteria)
4. adenosylcobalamin 5'-phosphate + H2O => adenosylcobalamin + phosphate (EC 3.1.3.73; RXN-8770)
   enzyme: α-ribazole-5'-phosphate phosphatase [Methanosarcina mazei], encoded by cobZ (Q8PVB3)
   enzyme: adenosylcobalamine-5'-phosphate phosphatase [Salmonella enterica], encoded by cobC (STM0643)
   enzyme: adenosylcobalamin 5'-phosphate phosphatase [Methanopyrus kandleri], encoded by cbiS (Q8TUT1)
   enzyme: adenosylcobalamin 5'-phosphate phosphatase [Escherichia coli], encoded by cobC (b0638); located in cytosol

Genes (6): cblS, cobS, cobV, cobZ, cobC, cbiS

Identifier: PWY-7975
Pathway class: Adenosylcobamide Biosynthesis
Expected taxonomic range: Bacillota
Key reactions: alpha-ribazole kinase
